GSTO2 (glutathione S-transferase omega 2)
Homo sapiens, OmniPath curated transcription factor targets

Targets, with the resources that list them (2):
- HEBP1 (heme binding protein 1): KEGG
- KLF2 (KLF transcription factor 2): KEGG
